# Myeloid cell surface antigen CD33 (gene CD33, UniProt P20138, HMDBP14336); also called Sialic acid-binding Ig-like lectin 3, gp67, Siglec-3

Organism: Homo sapiens
Specific function: Sialic-acid-binding immunoglobulin-like lectin (Siglec) that plays a role in mediating cell-cell interactions and in maintaining immune cells in a resting state (PubMed:10611343, PubMed:15597323, PubMed:11320212). Preferentially recognizes and binds alpha-2,3- and more avidly alpha-2,6-linked sialic acid-bearing glycans (PubMed:7718872). Upon engagement of ligands such as C1q or syalylated glycoproteins, two immunoreceptor tyrosine-based inhibitory motifs (ITIMs) located in CD33 cytoplasmic tail are phosphorylated by Src-like kinases such as LCK (PubMed:28325905, PubMed:10887109). These phosphorylations provide docking sites for the recruitment and activation of protein-tyrosine phosphatases PTPN6/SHP-1 and PTPN11/SHP-2 (PubMed:10556798, PubMed:10206955, PubMed:10887109). In turn, these phosphatases regulate downstream pathways through dephosphorylation of signaling molecules (PubMed:10206955, PubMed:10887109). One of the repressive effect of CD33 on monocyte activation requires phosphoinositide 3-kinase/PI3K (PubMed:15597323).
Domains: ig (PF00047), V-set (PF07686)

## Pathways
Hematopoietic cell lineage (map04640)

## Gene Ontology
Biological process: cell-cell signaling; negative regulation of interleukin-1 beta production; negative regulation of tumor necrosis factor production; negative regulation of calcium ion transport; negative regulation of interleukin-8 production; neutrophil degranulation; cell-cell adhesion; regulation of immune response; immune response-inhibiting signal transduction; negative regulation of monocyte activation; positive regulation of protein tyrosine phosphatase activity; negative regulation of cell proliferation; positive regulation of protein secretion; cell adhesion; signal transduction
Cellular component: plasma membrane; peroxisome; specific granule membrane; tertiary granule membrane; integral to plasma membrane; cell surface; Golgi apparatus; external side of plasma membrane; nucleoplasm
Molecular function: sialic acid binding; signaling receptor activity; protein phosphatase binding; carbohydrate binding

## References
PMID 14702039, PMID 15489334, PMID 15057824, PMID 10611343, PMID 3139766, PMID 11943481, PMID 7718872, PMID 10556798, PMID 10206955, PMID 11320212, PMID 16380601, PMID 8702538, PMID 10887109, PMID 15597323, PMID 28325905, PMID 28747436